Organism: Homo sapiens

Regulation collected from pathway and interaction resources:
1. E2F4 (Transcription factor E2F4) regulates transcription of [this gene product] [HOCOMOCO, HTRIdb, JASPAR, PAZAR, DoRothEA confidence C; PMID 17531812]
2. Binding partners, no direction known: DGCR6L [HuRI, IntAct; PMID 32296183]; INTS3 [HINT, IntAct; PMID 19683501, 24630995, 38570683]

Intercellular roles and location: intracellular

Target: INIP
Identifier: Q9NRY2
Protein name: SOSS complex subunit C